Automatic matches of the figure's words to Homo sapiens gene names (unchecked): ERG, KLHL27, IDI1

Caption: Schematic of the multi-modular engineering and efflux strategies for lycopene synthesis in Saccharomyces cerevisiae. Module I (Acetyl-CoA Supply) supplies the essential precursor acetyl-CoA for lycopene production. Module II (MVA Pathway) involves the overexpression of key enzymes to redirect carbon flux toward the triterpenoid precursor. Module III (lycopene Synthesis) incorporates exogenous genes for lycopene synthesis in S. cerevisiae. Module IV (Competitive Pathway) involves the downregulation of the ergosterol synthesis pathway via acetate. Intracellular lycopene is secreted from the cell by the overexpression of an ABC transporter. ZWF1, glucose-6-phosphate dehydrogenase; ACS1, acetate-CoA ligase; ACS2, acetate-CoA ligase; MLS1, malate synthase; CIT2, citrate synthase; ERG10, acetyl-CoA acetyltransferase; ERG13, hydroxymethylglutaryl-CoA synthase; tHMG1, truncated HMG-CoA reductase; ERG12, mevalonate kinase; ERG8, phosphomevalonate kinase; ERG19, diphosphomevalonate decarboxylase; ERG20, farnesyl pyrophosphate synthetase; IDI1, isopentenyl diphosphate isomerase; ERG9, squalene synthase; IPP, isopentenyl pyrophosphate; DMAPP, dimethylallyl pyrophosphate; and FPP, farnesyl
Paper: Multi-modular metabolic engineering and efflux engineering for enhanced lycopene production in recombinant Saccharomyces cerevisiae. Guangxi Huang, et al. J Ind Microbiol Biotechnol. 2024;51(NA). PMC11074996, F1
Pathway figure: The multi-modular engineering and efflux strategies for lycopene synthesis in Saccharomyces cerevisiae
